Organism: Homo sapiens

Ligands in cell-cell communication lists:
ABCA1 (Phospholipid-transporting ATPase ABCA1): listed by NicheNet v2

Receptor: MEGF10
Protein name: Multiple epidermal growth factor-like domains protein 10